Text mining of the figure suggests these Homo sapiens genes: PRKAA1, PRKAG1, MTOR, PRKAG2, PRKAG3, PRKAA2, ULK1, PRKAB2, PRKAB1

Caption: Schematic diagram describing PM2.5 induced autophagy mediated by the AMPK pathway. PM2.5 exposure in A549 cells causes the activation of AMPK, potentially through the ROS signaling pathway, which subsequently leads to autophagy. The AKT, MAPK and p53 signaling pathways are also activated, with an inhibitory effect by the AKT, ERK and p38 pathways and no apparent effect on autophagy by JNK and p53 signaling pathways. These results suggest there is a balance of activating and inhibitory pathways, and that activating pathways (ROS and AMPK) predominately regulate the response to PM2.5 to promote an overall induction of autophagy. The DNA damage induced by PM2.5 also activates apoptosis, which is counteracted in part by the induction of autophagy.
Paper: AMPK is required for PM2.5-induced autophagy in human lung epithelial A549 cells. Yahong Wang, et al. Int J Clin Exp Med. 2015;8(1):58-72. PMC4358430, F9
Pathway figure: Schematic diagram describing PM2.5 induced autophagy mediated by the AMPK pathway
